MNXR145191: heptosyltransferase IV (LPS core synthesis)

Reaction: ADP-L-glycero-beta-D-manno-heptose (MNXM1108522) + 3 H(+) (MNXM1) + glucosyl-glucosyl-galactosyl-glucosyl-inner core oligosaccharide lipid A (MNXM738097) = ADP (MNXM40333) + Core oligosaccharide lipid A (MNXM47647)
Mass and charge balanced.

The same reaction in each source database:
- ModelSEED rxn08713 (heptosyltransferase IV (LPS core synthesis); HEPT4): ADP-L-glycero-D-manno-heptose + glucosyl-glucosyl-galactosyl-glucosyl-inner core oligosaccharide lipid A = ADP + core oligosaccharide lipid A
